# Rab27a-Mlph-Myo5a complex

Organism: Mus musculus
Source: CORUM
Cell line: B16 cells
Purification: anti bait coimmunoprecipitation
Reference: PMID 12531900

This complex is responsible for melanosome transport.

Subunits (3):
- Mlph (melanophilin): Melanophilin
- Myo5a (myosin VA): Unconventional myosin-Va
- Rab27a (RAB27A, member RAS oncogene family): Ras-related protein Rab-27A

Synonyms: Rab27a-melanophilin-myosin-Va complex
Functions: pigment cell differentiation; pigment cell development; plasma membrane
Disease: Rab27a is involved in Griscelli syndrome.
